Trp63 (MGI:MGI:1330810)
Organism: Mus musculus
Type: Gene Ontology causal activity model

Annotated activities:
- Trp63 has DNA binding [direct assay: PMID 16363065]
- Trp63 has DNA-binding transcription activator activity, RNA polymerase II-specific [direct assay: PMID 21930775]
- Trp63 has chromatin binding; input Bmp7 [direct assay: PMID 16524929]
- Trp63 has chromatin binding; input Notch1 [direct assay: PMID 16524929]
- Trp63 has chromatin binding; input Krt14 [direct assay: PMID 16601749]
- Trp63 has damaged DNA binding; occurs in oocyte; occurs in ovary [direct assay: PMID 17122775]
- Trp63 acts causally upstream of or within epithelial cell differentiation (occurs in epithelium of vagina; results in acquisition of features of epithelial cell) [mutant phenotype: PMID 12368184]
- Trp63 acts causally upstream of or within pattern specification process [mutant phenotype: PMID 10227294]
- PR:000044373 acts causally upstream of or within smooth muscle tissue development (results in development of bladder) [mutant phenotype: PMID 17079275]
- Trp63 acts causally upstream of or within odontogenesis of dentin-containing tooth [mutant phenotype: PMID 16410075]
- Trp63 acts causally upstream of or within epithelial cell development (occurs in epidermis spinous layer; results in development of keratinocyte) [direct assay: PMID 16601749]
- Trp63 acts causally upstream of or within positive regulation of transcription by RNA polymerase II [direct assay: PMID 12789272, PMID 9774969]
- Trp63 acts causally upstream of or within proximal/distal pattern formation (occurs in limb) [mutant phenotype: PMID 10227293]
- Trp63 acts causally upstream of or within positive regulation of transcription by RNA polymerase II (input Dlx5) [direct assay, mutant phenotype: PMID 18326838]
- Trp63 acts causally upstream of or within epidermal cell differentiation [mutant phenotype: PMID 25503409]
- Trp63 acts causally upstream of or within prostate gland development (results in development of prostate gland) [mutant phenotype: PMID 11106548]
- Trp63 acts causally upstream of or within negative regulation of keratinocyte differentiation [genetic interaction: PMID 16618808]
- Trp63 acts causally upstream of or within female genitalia morphogenesis [mutant phenotype: PMID 12368184]
- Trp63 acts causally upstream of or within positive regulation of transcription by RNA polymerase II (input Dlx6; input Dlx2; input Dlx5; input Dlx1; input Perp) [mutant phenotype: PMID 18326838]
- Trp63 acts causally upstream of or within negative regulation of keratinocyte differentiation (occurs in epidermis) [mutant phenotype: PMID 22274697]
- Trp63 acts causally upstream of or within epithelial cell differentiation (occurs in pudendum of female; results in acquisition of features of epithelial cell) [mutant phenotype: PMID 12368184]
- Trp63 acts causally upstream of or within positive regulation of keratinocyte proliferation (occurs in skin) [genetic interaction: PMID 24075906]
- Trp63 acts causally upstream of or within multicellular organism development [author statement supported by traceable reference: PMID 14555234]
- Trp63 acts causally upstream of or within negative regulation of transcription by RNA polymerase II (part of fat cell differentiation; input Ccdc3) [expression pattern: PMID 28827783]
- Trp63 acts causally upstream of or within embryonic hindlimb morphogenesis [mutant phenotype: PMID 25503409]
- Trp63 acts causally upstream of or within positive regulation of transcription by RNA polymerase II (part of fat cell differentiation; input Ccdc3) [expression pattern, sequence orthology: PMID 28827783]
- Trp63 acts causally upstream of or within positive regulation of transcription by RNA polymerase II (input Cdkn1a) [sequence orthology: PMID 25503409]
- Trp63 acts causally upstream of or within morphogenesis of a polarized epithelium [mutant phenotype: PMID 15189821]
- Trp63 acts causally upstream of or within establishment of planar polarity [direct assay: PMID 14729569]
- Trp63 acts causally upstream of or within apoptotic process [author statement supported by traceable reference: PMID 14555234]
- Trp63 acts causally upstream of or within cloacal septation [mutant phenotype: PMID 12368184]
- Trp63 acts causally upstream of or within epithelial cell development (occurs in epidermis cornified layer; results in development of keratinocyte) [direct assay: PMID 16601749]
- PR:000044373 acts causally upstream of or within urinary bladder development (results in development of bladder) [mutant phenotype: PMID 17079275]
- Trp63 acts causally upstream of or within female gonad development [mutant phenotype: PMID 33452256]
- Trp63 acts causally upstream of or within epidermis development (results in development of epidermis) [mutant phenotype: PMID 16601749, PMID 22274697]
- Trp63 acts causally upstream of or within keratinocyte proliferation (occurs in epidermis basal layer; acts on population of basal cell) [direct assay: PMID 16601749]
- Trp63 acts causally upstream of or within embryonic forelimb morphogenesis [mutant phenotype: PMID 25503409]
- PR:000044373 acts causally upstream of or within negative regulation of apoptotic process [mutant phenotype: PMID 17079275]
- Trp63 acts causally upstream of or within anatomical structure formation involved in morphogenesis (results in formation of anatomical entity urethra of male) [mutant phenotype: PMID 17878916]
- Trp63 acts causally upstream of or within positive regulation of transcription by RNA polymerase II (input Tprg1) [mutant phenotype: PMID 18256694]
- Trp63 acts causally upstream of or within negative regulation of transcription by RNA polymerase II (input Cdkn1a) [sequence orthology: PMID 25503409]
- Trp63 acts causally upstream of or within neuron apoptotic process (occurs in autonomic neuron; occurs in sympathetic ganglion) [mutant phenotype: PMID 16337913]
- Trp63 acts causally upstream of or within polarized epithelial cell differentiation (occurs in trachea epithelium; results in acquisition of features of ciliated epithelial cell) [mutant phenotype: PMID 15189821]
- Trp63 acts causally upstream of or within positive regulation of transcription by RNA polymerase II (input Krt14) [direct assay: PMID 16601749]
- Trp63 acts causally upstream of or within skin morphogenesis [mutant phenotype: PMID 17041603]
- Trp63 acts causally upstream of or within cell population proliferation (acts on population of stem cell of epidermis) [mutant phenotype: PMID 25503409]
- Trp63 acts causally upstream of or within positive regulation of apoptotic signaling pathway [direct assay: PMID 9774969]
- Trp63 acts causally upstream of or within hair follicle morphogenesis [mutant phenotype: PMID 16524929]
- Trp63 acts causally upstream of or within epithelial cell development (occurs in cornea epithelium) [mutant phenotype: PMID 21127502]
- Trp63 acts causally upstream of or within skin epidermis development [mutant phenotype: PMID 25503409]
- Trp63 acts causally upstream of or within hair follicle development (results in development of vibrissa) [mutant phenotype: PMID 16410075]
- Trp63 acts causally upstream of or within positive regulation of transcription by RNA polymerase II (occurs in keratinocyte) [direct assay: PMID 23906066]
- Trp63 acts causally upstream of or within skeletal system development [mutant phenotype: PMID 10227294]
- Trp63 acts causally upstream of or within negative regulation of mesoderm development [mutant phenotype: PMID 21127502]
- Trp63 acts causally upstream of or within epithelial cell differentiation (occurs in urethra of male; results in acquisition of features of epithelial cell) [mutant phenotype: PMID 17878916]
- Trp63 acts causally upstream of or within post-anal tail morphogenesis [mutant phenotype: PMID 12368184]
- Trp63 acts causally upstream of or within epithelial cell development (occurs in epidermis stratum lucidum; results in development of keratinocyte) [direct assay: PMID 16601749]
- Trp63 acts causally upstream of or within chromatin remodeling [mutant phenotype: PMID 21930775]
- Trp63 acts causally upstream of or within negative regulation of transcription by RNA polymerase II (occurs in keratinocyte) [direct assay: PMID 23906066]
- Trp63 acts causally upstream of or within positive regulation of transcription by RNA polymerase II (input Perp) [direct assay: PMID 21285247]
- Trp63 acts causally upstream of or within positive regulation of transcription by RNA polymerase II (input Chuk) [direct assay: PMID 17093266]
- Trp63 acts causally upstream of or within polarized epithelial cell differentiation (occurs in esophagus basal epithelium; results in acquisition of features of ciliated epithelial cell) [mutant phenotype: PMID 15189821]
- Trp63 acts causally upstream of or within keratinocyte proliferation (occurs in epidermis basal layer; acts on population of keratinocyte) [direct assay: PMID 16601749]
- Trp63 acts causally upstream of or within epithelial cell development (occurs in epidermis granular layer; results in development of keratinocyte) [direct assay: PMID 16601749]
- PR:000044373 acts causally upstream of or within positive regulation of mesenchymal cell proliferation (acts on population of bladder) [mutant phenotype: PMID 17079275]
- Trp63 acts causally upstream of or within animal organ morphogenesis [mutant phenotype: PMID 10227294]
- Trp63 acts causally upstream of or within cellular senescence (occurs in keratinocyte; occurs in epidermis) [mutant phenotype: PMID 16107615]
- Trp63 acts causally upstream of or within prostatic bud formation (results in formation of anatomical entity prostate gland) [mutant phenotype: PMID 11106548]
- Trp63 acts causally upstream of or within obsolete regulation of cysteine-type endopeptidase activity [mutant phenotype: PMID 18159078]
- Trp63 acts causally upstream of or within hair follicle development [mutant phenotype: PMID 25503409]
- Trp63 acts causally upstream of or within negative regulation of transcription by RNA polymerase II (occurs in keratinocyte; input Hes1) [mutant phenotype: PMID 16618808]
- Trp63 acts causally upstream of or within keratinocyte differentiation [direct assay: PMID 14729569]
- Trp63 acts causally upstream of or within sympathetic nervous system development (results in development of sympathetic ganglion) [mutant phenotype: PMID 16337913]
- Trp63 acts causally upstream of or within positive regulation of transcription by RNA polymerase II (input Dst) [mutant phenotype: PMID 15982302]
- Trp63 acts causally upstream of or within intrinsic apoptotic signaling pathway in response to DNA damage by p53 class mediator (occurs in ovary; occurs in oocyte) [mutant phenotype: PMID 17122775]
- Trp63 acts causally upstream of or within cranial skeletal system development [mutant phenotype: PMID 25503409]
- Trp63 acts causally upstream of or within determination of adult lifespan [mutant phenotype: PMID 16107615]
- Trp63 acts causally upstream of or within positive regulation of transcription by RNA polymerase II (input Dlx6) [direct assay: PMID 18326838]
- Trp63 acts causally upstream of or within embryonic limb morphogenesis [mutant phenotype: PMID 10227293]
- Trp63 acts causally upstream of or within positive regulation of Notch signaling pathway [mutant phenotype: PMID 22274697]
- Trp63 acts causally upstream of or within epidermal cell division (occurs in palatal shelf epithelium) [mutant phenotype: PMID 21127502]
- Trp63 acts causally upstream of or within ectoderm and mesoderm interaction [mutant phenotype: PMID 10227294]
- Trp63 acts causally upstream of or within cell differentiation (occurs in prostate gland; results in acquisition of features of basal cell) [mutant phenotype: PMID 15371309]
- Trp63 acts causally upstream of or within squamous basal epithelial stem cell differentiation involved in prostate gland acinus development [mutant phenotype: PMID 15371309]
- Trp63 has promoter-specific chromatin binding; input Zfp750 [direct assay: PMID 37115925]
- Trp63 has protein binding; input Foxo1 [physical interaction: PMID 23906066]
- Trp63 has sequence-specific DNA binding; input Tprg1; occurs in keratinocyte [direct assay: PMID 18256694]
- Trp63 has sequence-specific DNA binding; input Dlx6 [direct assay: PMID 18326838]
- Trp63 has sequence-specific DNA binding; input Dlx5 [direct assay: PMID 18326838]
- Trp63 has sequence-specific DNA binding; input Hes1; occurs in keratinocyte [direct assay: PMID 16618808]
Other statements:
- Trp63 (located in cytoplasm) [sequence orthology: GO_REF:0000008]
- Trp63 (located in nucleus (part of Sertoli cell; part of testis)) [direct assay: PMID 15585950]
- Trp63 (located in nucleus (part of apical ectodermal ridge)) [direct assay: PMID 18326838]
- Trp63 (located in nucleus (part of basal cell; part of esophagus epithelium)) [direct assay: PMID 17522155]
- Trp63 (located in nucleus (part of basal cell; part of prostate epithelium)) [direct assay: PMID 11106548]
- Trp63 (located in nucleus (part of bladder mucosa; part of epithelial cell)) [direct assay: PMID 12368184]
- Trp63 (located in nucleus (part of columnar/cuboidal epithelial cell; part of respiratory tract)) [direct assay: PMID 17383628]
- Trp63 (located in nucleus (part of cornea epithelium; part of basal cell)) [direct assay: PMID 16466397]
- Trp63 (located in nucleus (part of cornea epithelium; part of epithelial cell)) [direct assay: PMID 16080917]
- Trp63 (located in nucleus (part of epithelial cell; part of urothelium of ureter)) [direct assay: PMID 12368184]
- Trp63 (located in nucleus (part of epithelial layer of cervix uteri; part of columnar/cuboidal epithelial cell)) [direct assay: PMID 12368184]
- Trp63 (located in nucleus (part of epithelium of vagina; part of squamous epithelial cell)) [direct assay: PMID 12368184]
- Trp63 (located in nucleus (part of esophagus epithelium; part of basal cell)) [direct assay: PMID 11522642]
- Trp63 (located in nucleus (part of lower jaw molar enamel organ)) [direct assay: PMID 21285247]
- Trp63 (located in nucleus (part of salivary gland)) [direct assay: PMID 23608756]
- Trp63 (located in nucleus (part of skin; part of epidermal cell)) [direct assay: PMID 15361520]
- Trp63 (located in nucleus (part of tongue epithelium; part of basal cell)) [direct assay: PMID 11522642]
- Trp63 (located in nucleus (part of urethra epithelium; part of epithelial cell)) [direct assay: PMID 12368184]
- Trp63 (located in nucleus (part of urethra of female; part of epithelial cell)) [direct assay: PMID 12368184]
- Trp63 (located in nucleus) [direct assay: PMID 16601749]
- Trp63 (located in nucleus) [sequence orthology: PMID 11106548]